2-amino-6-methyldipyrido(1,2-a-3',2'-d)imidazole
Homo sapiens, Comparative Toxicogenomics Database, MeSH C023785

2-amino-6-methyldipyrido(1,2-a-3',2'-d)imidazole results in decreased activity of protein:
- SLC22A2, SLC22A3 (PMID 30189235)

2-amino-6-methyldipyrido(1,2-a-3',2'-d)imidazole results in increased expression of protein:
- AHR (PMID 27644595)

2-amino-6-methyldipyrido(1,2-a-3',2'-d)imidazole results in increased expression of mRNA:
- CYP1A1 (PMID 27644595)

2-amino-6-methyldipyrido(1,2-a-3',2'-d)imidazole results in increased expression of protein modified form:
- H2AX (PMID 28160022)

Interactions in context:
- CYP1A2 protein affects the metabolism of 2-amino-6-methyldipyrido(1,2-a-3',2'-d)imidazole (PMID 2655891)
- CYP1A2 protein results in increased hydroxylation of 2-amino-6-methyldipyrido(1,2-a-3',2'-d)imidazole (PMID 14725854)
- CYP1A2 protein results in increased metabolism of and results in increased susceptibility to 2-amino-6-methyldipyrido(1,2-a-3',2'-d)imidazole (PMID 28160022)
- NAT2 protein results in increased metabolism of and results in increased susceptibility to 2-amino-6-methyldipyrido(1,2-a-3',2'-d)imidazole (PMID 28160022)
- 2-amino-6-methyldipyrido(1,2-a-3',2'-d)imidazole inhibits the reaction [SLC22A2 protein results in increased import of 4-(4-(dimethylamino)styryl)-1-methylpyridinium iodide] (PMID 30189235)
- 2-amino-6-methyldipyrido(1,2-a-3',2'-d)imidazole inhibits the reaction [SLC22A3 protein results in increased import of 4-(4-(dimethylamino)styryl)-1-methylpyridinium iodide] (PMID 30189235)
- SULT1A1 protein results in increased metabolism of and results in increased susceptibility to 2-amino-6-methyldipyrido(1,2-a-3',2'-d)imidazole (PMID 28160022)
